# SYT1
Organism: Homo sapiens

Complexes listed under this subunit:
- FGF1, SYT1 [PDB; PDB:2k4a]
- SYT1, SV2A [PDB; PDB:4v11]
- SYT1 x2, S100A13 x2 [PDB; PDB:2k8m]
- SYT1 x2 [PDB; PDB:7u4q, PDB:8b8i, PDB:2r83]
- FGF1 x2, SYT1 x2, S100A13 x2 [PDB; PDB:2ki6]